# MNT-MLX transcriptional repressor complex
Organism: Homo sapiens
Complex Portal accession: CPX-2521

Transcriptional repressor which recognizes an E box hexanucleotide DNA consensus sequence 5'-CACGTG-3' located within gene promoters. MXD family members contain a short conserved amino acid sequence, which directly interacts with the SIN3A (CPX-3321.CPX-3323) or SIN3B (CPX-3322) histone deacetylase co-repressor complexes which mediate gene silencing.

Properties: The C-terminal basic-helix-loop-helix-leucine zipper domain (bHLHZ region) is important for DNA binding with each component of the complex interacting with half of the recognition site. The C-termini of the leucine zipper regions are responsible for heterodimerization.

Gene Ontology: negative regulation of transcription by RNA polymerase II (GO:0000122); RNA polymerase II cis-regulatory region sequence-specific DNA binding (GO:0000978); DNA-binding transcription repressor activity, RNA polymerase II-specific (GO:0001227); nucleus (GO:0005634); RNA polymerase II transcription repressor complex (GO:0090571)

Components:
- MNT (Max-binding protein MNT, UniProt Q99583)
- MLX (Max-like protein X, UniProt Q9UH92)

hu.MAP: huMAP3_04414.1
Evidence: biological system reconstruction evidence based on inference from background scientific knowledge used in manual assertion (ECO:0005547)
References: PMID 10593926, PMID 24384812